Regulon: NagR regulon
Species: Lactobacillus brevis ATCC 367
Database: RegPrecise 3
Biological process: N-acetylglucosamine utilization
Effector: N-acetylglucosamine-6-phosphate
Regulator family: GntR/Others
Regulator locus tag: LVIS_0540
Regulog: NagR - Lactobacillaceae
Regulator type: Transcription factor
Size: 5 genes in 4 operons
Method: comparative genomics reconstruction; positions are relative to the first gene's start codon

Regulated operons:
Operon nagA-nagR
  Site: TTTCTGGTCTATACCGATTA at -66 (score 5.3)
  nagA (LVIS_0539): N-acetylglucosamine-6-phosphate deacetylase (EC 3.5.1.25)
  nagR (LVIS_0540): Transcriptional regulator of N-Acetylglucosamine utilization, GntR family
Operon nagB
  Sites: AAATCGGTCTAGATCATTTA at -58 (score 5.4); CAATTGGACTATACCATTAG at -38 (score 5)
  nagB (LVIS_0689): Glucosamine-6-phosphate deaminase (EC 3.5.99.6)
Operon glmS
  Site: ATTTCAGTCTATACCAATTT at -106 (score 5.3)
  glmS (LVIS_0687): Glucosamine--fructose-6-phosphate aminotransferase [isomerizing] (EC 2.6.1.16)
Operon pgi
  Sites: AATGTGGACTAGACCATTTA at -82 (score 5.1); ATAATGGACTAGTCAATAAT at -43 (score 4.5)
  pgi (LVIS_1312): Glucose-6-phosphate isomerase (EC 5.3.1.9)
